SynGO synapse annotation of Rab7a
GO-CAM causal activity model. Organism: Rattus norvegicus.
Rationale: Rab7 is a marker for late endosomes (Zerial and McBride, 2001. PMID:11252952) "The inactivated synaptic vesicles must ultimately be degraded at a later time point. Synaptic vesicle degradation is widely assumed to entail fusion to the endo-lysosomal system (Katzmann et al, 2002; Raiborg & Stenmark, 2009; Rizzoli, 2014). To test whether the inactivated vesicles are indeed targeted for degradation, we tested their co-localization with the recycling endosome marker Rab7, which is thought to be the first step in vesicle degradation (Rizzoli, 2014). We took advantage of experiments in which SNAP25 or sypHy-SNAP25 was overexpressed, and found that the vesicles in both cases co-localized more strongly with Rab7 than control vesicles (Appendix Fig S30).". Experimental description: M&M: "Neuronal hippocampal cultures were obtained from dissociated hippocampi of newborn rats" antibody: "Rab7 (# 9367; Cell Signaling Technology, Cambridge, UK)" note; this is a monoclonal antibody against RAB7A.
Gene products: Rab7a

Annotated activities:
1. activity of Rab7a [PMID 29950309]
   part of: synaptic vesicle recycling via endosome (occurs in hippocampal formation) [PMID 29950309]